MNXR151137: caspase-10

Reaction: a caspase-10 substrate + H2O = L-asparto group + N-terminal L-alpha-amino-acid residue
Not balanced or not checked.
Compounds:
- a caspase-10 substrate (MNXM1089704; metacycM:Caspase-10-Substrates), C6H6N2O4*3, charge -1, SMILES [*]N[C@@H](CC(=O)[O-])C(=O)N[C@@H]([*])C([*])=O
- H2O (WATER; mnx:WATER), H2O, charge 0, SMILES [H]O[H]
- L-asparto group (MNXM59320; chebi:32465), C4H6NO4*, charge 0, SMILES [*]N[C@@H](CC(=O)O)C(=O)O
- N-terminal L-alpha-amino-acid residue (MNXM729029; chebi:78597), C2H4NO*2, charge 1, SMILES [*]C(=O)[C@H]([*])[NH3+]
EC numbers: 3.4.22.63 (caspase-10)

The same reaction in each source database:
- MetaCyc 3.4.22.63-RXN: a caspase-10 substrate + H2O => a peptide with a C-terminal L-aspartate + a peptide
